lovastatin biosynthetic gene cluster (FunBGCs FBGC00278)

Organism: Aspergillus terreus NIH2624
Core enzymes: HR-PKS, HR-PKS

Genes, in cluster order
- lovA (ATEG_09960; EAU29409.1): cytochrome P450 monooxygenase LovA
- lovB (ATEG_09961; EAU29410.1): polyketide synthase LovB
- lovG (ATEG_09962; EAU29411.1): thioesterase LovG
- lovC (ATEG_09963; EAU29412.1): trans-acting enoylreductase LovC
- lovD (ATEG_09964; EAU29413.1): acyltransferase LovD
- lovR (ATEG_09965; EAU29414.1): HMG-CoA reductase LovR
- lovE (ATEG_09966; EAU29415.1): transcription factor LovE
- lovT (ATEG_09967; EAU29416.1): major facilitator superfamily transporter LovT
- lovF (ATEG_09968; EAU29417.1): polyketide synthase LovF
- lovH (ATEG_09969; EAU29418.1): transcription factor LovH

References: PMID 10334994, doi:10.1126/science.284.5418.1368